2-Aminobenzoate (anaerobic): biotransformation pathway (enviPath, EAWAG-BBD)

2-Aminobenzoate is an intermediate derived from tryptophan and other indole ring-containing compounds. The catabolism of 2-aminobenzoate has largely been studied with aerobic bacteria. Its aerobic degradation is documented elsewhere in the EAWAG-BBD. More recently, anaerobic catabolism of 2-Aminobenzoate has been studied and proceeds with initial esterification of the carboxyl group to coenzyme A ([http://www.ncbi.nlm.nih.gov/pubmed/1885526|Altenschmidt et al., 1991]). The subsequent proposed reduction of 2-aminobenzoyl-CoA to benzoyl-CoA is reminiscent of reductive deamination reported for the catabolism of nitroaromatic compounds, such as trinitrotoluene (TNT), following reduction of the nitro groups to form an aniline derivative ([http://www.ncbi.nlm.nih.gov/pubmed/1592816|Lochmeyer et al., 1992]).